MNXR168567: 4,4'-diapolycopenoate synthase

Reaction: AH2 + all-trans-4,4'-diapolycopen-4-oate = A + all-trans-4,4'-diapolycopen-4-al + H2O
Not balanced or not checked.
Compounds:
- AH2 (MNXM1105763; chebi:17499), H4*, charge 0, SMILES [H][*]([H])([H])[H]
- all-trans-4,4'-diapolycopen-4-oate (MNXM745538; chebi:138600), C30H37O2, charge -1, SMILES CC(C)=C/C=C/C(C)=C/C=C/C(C)=C/C=C/C=C(C)/C=C/C=C(C)/C=C/C=C(\C)C(=O)[O-]
- A (MNXM35; chebi:13193), H4*, charge 0, SMILES [H][*]([H])([H])[H]
- all-trans-4,4'-diapolycopen-4-al (MNXM745537; chebi:138599), C30H38O, charge 0, SMILES CC(C)=C/C=C/C(C)=C/C=C/C(C)=C/C=C/C=C(C)/C=C/C=C(C)/C=C/C=C(\C)C=O
- H2O (WATER; mnx:WATER), H2O, charge 0, SMILES [H]O[H]
EC numbers: 1.2.99.10 (4,4'-diapolycopenoate synthase)

The same reaction in each source database:
- Rhea 44716: all-trans-4,4'-diapolycopen-4-al + A + H2O = all-trans-4,4'-diapolycopen-4-oate + AH2 + H(+)
